Automatic matches of the figure's words to Homo sapiens gene names (unchecked): HT, PC, ACAN, AGT, SCAP, PPARA, PPARG, CITED2, ACOX1, EHHADH
Automatic matches of the figure's words to Mus musculus gene names (unchecked): Ht, pc, Acan, act, Agt, Scap, Ppara, Pparg, Cited2, Acox1, Ehhadh

Caption: A-B: Principal component analysis of rlog gene expression counts in the ZDF (A) and ZDSD (B) experiments (ZDF: n=6 fa/+, n=6 SHAM, n=9 DMT; ZDSD: n=6 SD, n=7 SHAM, n=6 DMT). C: Venn diagram enumeration of the number of DEGs in the ZDF and ZDSD experiments, as well as the number of DEGs which were commonly changed in the DMT vs SHAM differential expression analysis in both studies. Transcripts with an absolute fold-change value ≥1.3 and adjusted p-value <0.05 were considered as differentially expressed. D: Dotplot of Reactome pathway over-representation analysis illustrating pathways commonly changed in the ZDF and ZDSD experiments, for both the SHAM vs Healthy and DMT vs SHAM comparisons [, ]. Pathways pertaining to fatty acid metabolism are bolded. E: Network plot of 5 fatty acid metabolism pathways changed by DMT in both animal models (bolded in panel D). Smaller gene nodes, changed by DMT relative to SHAM in either or both animal models, are connected to the larger Reactome pathway nodes to which they belong. Node size of pathways is scaled by the number of genes changed in that pathway (lower right legend). Pathway and gene nodes are coloured according to whether they are changed in the DMT vs SHAM differential expression analysis in one or both animal models. F: Bubble plot of predicted upstream regulators of DMT vs SHAM gene expression changes in both animal models, identified using IPA software []. Upstream regulator changes are presented for the DMT vs SHAM comparison in the ZDF and ZDSD models. The predicted status (inhibited or activated) of upstream regulators is plotted according to z-score. Dot size is scaled to reflect the statistical significance of z-score changes. Upstream regulators commonly changed in both models are bolded. G: qRT-PCR validation of expression changes in PPARα-responsive transcripts, both peroxisomal (Acox1, Ehhadh) and mitochondrial (Acaa2, Pdk4), in renal cortical tissue from the ZDF and ZDSD experiments (ZDF: n=6 fa/+, n=6 SHAM, n=9 DMT; ZDSD: n=6 SD, n=7 SHAM, n=6 DMT). Statistical significance of between-group differences derived from multiplicity-corrected Wilcoxon rank-sum tests is denoted as follows: ns=not significant; *=p<0.05; **=p<0.01; ***=p<0.001; ****=p<0.0001. DEG, differentially expressed gene; DMT, dietary restriction plus medical therapy; FAO, fatty acid oxidation; PC, principal component; RQ mRNA, relative quantification of messenger ribonucleic acid; VLCFA, very-long-chain fatty acid; ZDF, Zucker Diabetic Fatty; ZDSD, Zucker Diabetic Sprague Dawley.
Paper: Dietary Restriction and Medical Therapy Drives PPARα-Regulated Improvements in Early Diabetic Kidney Disease in Male Rats. William P. Martin, et al. Clin Sci (Lond). ;136(21):1485-1511. PMC7613831, F4
Pathway figure: DMT induces a transcriptomic signature promoting FAO and opposing fibrosis in the renal cortex of ZDF and ZDSD rats
